Type: synthetic organic

Targets:
- M1 receptor [CHRM1] (allosteric modulator, negative; pKd 4.4; human; PMID 9495826)
- M2 receptor [CHRM2] (allosteric modulator, negative; pKd 4.8; human; PMID 9495826)
- M2 receptor [CHRM2] (allosteric modulator, positive; pKd 4.8; human; PMID 9495826)
- M3 receptor [CHRM3] (allosteric modulator, negative; pKd 3.8; human; PMID 9495826)
- M3 receptor [CHRM3] (allosteric modulator, positive; pKd 3.8; human; PMID 9495826)
- M4 receptor [CHRM4] (allosteric modulator, negative; pKd 4.5; human; PMID 9495826)
- M4 receptor [CHRM4] (allosteric modulator, neutral; pKd 4.5; human; PMID 9495826)
- M5 receptor [CHRM5] (allosteric modulator, negative; pKd 3.7; human; PMID 9495826)
- M5 receptor [CHRM5] (allosteric modulator, neutral; pKd 3.7; human; PMID 9495826)

Ligand: N-benzyl brucine